Organism: Lactobacillaceae
Source: RegPrecise 3
Regulator type: RNA regulatory element
Genomes: Leuconostoc mesenteroides subsp. mesenteroides ATCC 8293 (1 genes); Lactobacillus plantarum WCFS1 (1 genes); Lactobacillus johnsonii NCC 533 (1 genes); Lactobacillus acidophilus NCFM (1 genes); Pediococcus pentosaceus ATCC 25745 (1 genes); Lactobacillus sakei subsp. sakei 23K (1 genes); Lactobacillus delbrueckii subsp. bulgaricus ATCC BAA-365 (1 genes); Lactobacillus casei ATCC 334 (1 genes); Lactobacillus fermentum IFO 3956 (1 genes); Lactobacillus salivarius subsp. salivarius UCC118 (1 genes); Lactobacillus brevis ATCC 367 (1 genes); Lactobacillus helveticus DPC 4571 (1 genes); Lactobacillus reuteri JCM 1112 (1 genes); Lactobacillus rhamnosus GG (1 genes)

Regulated gene orthologs, most conserved first:
- rplS (LSU ribosomal protein L19p): 14 of 14 genomes (LEUM_0607, lp_1640, LJ1512, LBA1286, PEPE_0850, LSA0719, LBUL_1273, LSEI_1597, LAF_1219, LSL_0636, LVIS_0939, lhv_1368, LAR_1082, LGG_01639)

Regulog: L19_leader - Lactobacillaceae
Biological process: Ribosome biogenesis
Regulator family: RF00556
